Subunit: H2AC15
Organism: Homo sapiens

Complexes listed under this subunit:
- H2AC11 x4, BRPF1 x4 [PDB; PDB:4qyl]
- B4DR52, TERT, H2AC11 [PDB; PDB:7bg9]